Camptothecin
organism not stated, Comparative Toxicogenomics Database, MeSH D002166

Camptothecin analog results in decreased activity of protein:
- TOP1 (PMID 7707314)

Camptothecin results in decreased activity of protein:
- TOP1 (PMID 21710981)

Camptothecin results in increased expression of protein:
- TP53 (PMID 17881359)

Interactions in context:
- Caffeine inhibits the reaction [Camptothecin promotes the reaction [PRKDC protein results in increased phosphorylation of RPA2 protein]] (PMID 15060176)
- Camptothecin promotes the reaction [PRKDC protein results in increased phosphorylation of RPA2 protein] (PMID 15060176)
